SynGO synapse annotation of Stxbp1
GO-CAM causal activity model. Organism: Mus musculus.
Rationale: dSTORM imaging of granule cell synapses with the dendritic spines of Purkinje cells show co-localization of mGlur4 microdomains with Munc18-1 (Fig 5) and Bassoon (Fig 4). antibody KO verified: monoclonal mouse antibody against Munc18-1 (catalog no. 116011) were from Synaptic Systems (Göttingen, Germany). 28/01/2021 Dnyanada: The paper shows that mGlur4 closely associates with active zone marker Bassoon. It also shows that Munc18-1 is localised with mGlur4. SynGO ID:82 (PMID:17110441) shows that Munc18-1 plays an essential role in synaptic vesicle priming. Based on all these, the term "presynaptic active zone cytoplasmic component".. Experimental description: M&M: Wildtype adult FVB mice

Annotated activities:
1. activity of Stxbp1 [immunodetection assay, super-resolution microscopy: PMID 32494600]
   occurs in: presynaptic active zone cytoplasmic component (part of parallel fiber to Purkinje cell synapse) [PMID 32494600]

2. activity of Stxbp1 [immunodetection assay, super-resolution microscopy: PMID 32494600]
   occurs in: presynaptic active zone cytoplasmic component (part of cerebellum) [PMID 32494600]

Gene products: Stxbp1